Compound: Azaconazole
KEGG compound C18701

[Properties]
Formula: C12H11Cl2N3O2
Exact mass: 299.0228
Mol weight: 300.14

[Classification]
Pesticides > Pesticides > Fungicides > Conazole fungicides

[Comment]
Same as: D03023

[Cross-references]
CAS: 60207-31-0
PubChem: 124489375
ChEBI: 81898
